Data on one enzyme class from the literature (BRENDA) (part 2 of 3)
Reaction: a C21 steroid + [reduced NADPH-hemoprotein reductase] + O2 = a 21-hydroxy-C21-steroid + [oxidized NADPH-hemoprotein reductase] + H2O
Function in Homo sapiens: malfunction (steroid 21-hydroxylase deficiency accounts for about 95% of individuals with congenital adrenal hyperplasia, a common autosomal recessive metabolic disorder of adrenal steroidogenesis, mutations on CYP21A2 activity lead to impairment of the synthesis of cortisol and aldosterone and the excessive production of androgens) [Zhao 2012]; malfunction (deficiency of CYP21A2 leading to congenital adrenal hyperplasia, is the most common autosomal recessive disease in human beings) [Yoshimoto 2012b]; physiological function (human steroidogenic cytochrome P450 CYP21A2 is required for the biosynthesis of androgens, glucocorticoids, and mineralocorticoids) [Yoshimoto 2012b]; malfunction mutations in the cytochrome p450 (CYP)21A2 gene, which encodes the enzyme steroid 21-hydroxylase, cause the majority of cases in congenital adrenal hyperplasia, an autosomal recessive disorder. The mutations can be associated either with severe salt-wasting or simple virilizing phenotypes or with milder nonclassical phenotypes, structure-phenotype correlations, overview. Mutations that affect membrane anchoring, disrupt heme and/or substrate binding, or impair stability of CYP21A2 cause complete loss of function and salt-wasting disease, while mutations altering the transmembrane region or conserved hydrophobic patches cause up to a 98% reduction in enzyme activity and simple virilizing disease [Haider 2013]; structure homology modelling using bovine CYP21A2 crystal structure as template. Close contact between the carbon of P30 in the N-terminal loop and the side chain of Y376 within the beta5-beta6 hairpin loop is critical for protein folding [Haider 2013]; malfunction (deficiency of this enzyme is involved in about 95% of cases of human congenital adrenal hyperplasia) [Pallan 2015a]
Localisation in Homo sapiens: microsome [Bratland 2009a, Yoshimoto 2012a, Yoshimoto 2012b]; endoplasmic reticulum membrane [Sushko 2012]; endoplasmic reticulum membrane bound [Haider 2013]; mitochondrion [Parr 2012]
Source tissue in Homo sapiens: serum [Bratland 2009a]; peripheral blood mononuclear cell [Bratland 2009b]; adrenal cortex [Pallan 2015a, Doleschall 2014]
Variants in Homo sapiens: A15T (natural mutation found in patients with classical congenital adrenal hyperplasia, no significant difference in activity compared to wild-type) [Barbaro 2004]; P482S (natural mutation found in patients with nonclassical congenital adrenal hyperplasia, precocious pubarche, menstrual irregularities or hypertrichosis, about 70% of activity compared to wild-type) [Barbaro 2004]; I172N (naturally occuring mutant, 0-2% of wild-type activity, dominant negative effect over wild-type with 11% decrease in activity) [Felix-Lopez 2003]; I236N/V237E/M239K (naturally occuring mutant, no enzymic activity, dominant negative effect over wild-type with 35% decrease in activity) [Felix-Lopez 2003]; R356W (naturally occuring mutant, no enzymic activity, no dominant negative effect on wild-type) [Felix-Lopez 2003]; V281L (naturally occuring mutant, 50% of wild-type activity, dominant negative effect over wild-type with 30% decrease in activity) [Felix-Lopez 2003]; E351K (rare missense mutation located in the ERR triad and found in a patient with virilizing congenital hyperplasia. Residual activity is about 1% of wild-type for both 17-hydroxyprogesterone and progesterone) [Krone 2005]; I171N (mutation identified in Italian patient with congenital adrenal hyperplasia, less than 1% of wild-type enzyme activity) [Barbaro 2006]; L446P (mutation identified in Italian patient with congenital adrenal hyperplasia, less than 1% of wild-type enzyme activity) [Barbaro 2006]; R341P (mutation identified in Italian patient with congenital adrenal hyperplasia, less than 1% of wild-type enzyme activity) [Barbaro 2006]; R426H (mutation identified in Italian patient with congenital adrenal hyperplasia, less than 1% of wild-type enzyme activity) [Barbaro 2006]; enzyme deficiency, i.e. 21-OHD, causes congenital adrenal hyperplasia, growth phenotypes of pubertal humans with salt wasting, simple virilizing, or non-classical 21-OHD, respectively, overview [Trinh 2007]; P30L (missense mutation associated with congenital adrenal hyperplasia) [Concolino 2009]; R483Q (the mutant enzyme activities in the conversion of progesterone to deoxycorticosterone and 17alpha-hydroxyprogesterone to 11-deoxycortisol are measured as 2.0 and 1.89% of the wild type, respectively) [Ono 2008]; L236N/V237E/M239K (the mutation is associated with congenital adrenal hyperplasia) [Marques 2010]; deletions/conversions involving the promoter region of the CYP21A2 gene (IVS2-12C/A>G, F306-L307insT) are associated with congenital adrenal hyperplasia [Marques 2010]
Variants in Homo sapiens: P30L (the mutation is associated with congenital adrenal hyperplasia) [Marques 2010]; Q318X (the mutation is associated with congenital adrenal hyperplasia) [Marques 2010]; R356W (the mutation is associated with congenital adrenal hyperplasia) [Marques 2010]; V281L (the mutation is associated with congenital adrenal hyperplasia) [Marques 2010]; A265V (the mutant enzyme activity is similar to wild type) [Bleicken 2009]; D322G (the mutation impacts significantly on enzyme function and exerts activity compatible with non-classical congenital adrenal hyperplasia, has about 27% activity for the conversion of progesterone to 11-deoxycorticosterone and 18% activity for the conversion of 17alpha-hydroxyprogesterone to 11-deoxycortisol compared to wild type activity) [Bleicken 2009]; W302S (the mutation impacts significantly on enzyme function and exerts activity compatible with simple virilizing congenital adrenal hyperplasia, has residual enzyme activity of about 3% compared to wild type activity for both, the conversion of progesterone to 11-deoxycorticosterone and the conversion of 17alpha-hydroxyprogesterone to 11-deoxycortisol) [Bleicken 2009]; I172N (the mutation is associated with congenital adrenal hyperplasia) [Dubey 2009]; an insertion (duplication) of 9-bp in exon 2 results in addition of three valine residues at codon 71 of the P450c21 protein lowering the structural stability of P450c21 thereby leading to the probable loss of its function [Dubey 2009]; K122Q (missense mutation causing nonclassical 21-hydroxylase deficiency, shows reduced activity of 14% for the conversion of 17alpha-hydroxyprogesterone and 19% for the conversion of progesterone compared to wild type) [Riepe 2008]; P453S (the mutant shows a reduced activity of 36% of wild type for the conversion of 17alpha-hydroxyprogesterone and 44% for the conversion of progesterone) [Riepe 2008]; H365W (the naturally occuring CYP21A2 mutant exhibits minimal 21-hydroxylase activity to convert 17-hydroxyprogesterone to 11-deoxycortisol or progesterone to 11-deoxycorticosterone compared to the wild-type) [Gaffney 2011]; H365Y (the naturally occuring CYP21A2 mutant exhibits minimal 21-hydroxylase activity to convert 17-hydroxyprogesterone to 11-deoxycortisol or progesterone to 11-deoxycorticosterone compared to the wild-type) [Gaffney 2011]; H365Y/R356W (a naturally occuring 21-hydroxylase mutation in the CYP21A2 gene, that is involved in congenital adrenal hyperplasia, an autosomal recessive disorder, phenotype, overview. The H365Y enzyme is produced in more variable amounts than wild type) [Gaffney 2011]
Variants in Homo sapiens: H365Y/R356W (heterozygote H365Y/R356W individuum for two CYP21A2 gene mutations each inherited from a different parent) [Gaffney 2011]; I471A (site-directed mutagenesis, the mutant shows activity similar to the wild-type enzyme) [Mizrachi 2011]; I471G (site-directed mutagenesis, the mutant shows activity similar to the wild-type enzyme) [Mizrachi 2011]; L107X (site-directed mutagenesis, inactive mutant) [Mizrachi 2011]; L109X (site-directed mutagenesis, inactive mutant) [Mizrachi 2011]; V359A (site-directed mutagenesis, the mutant shows 60% reduced activity compared to the wild-type enzyme) [Mizrachi 2011]; V359G (site-directed mutagenesis, the mutant shows 10% reduced activity compared to the wild-type enzyme) [Mizrachi 2011]; V470A (site-directed mutagenesis, the mutant shows activity similar to the wild-type enzyme) [Mizrachi 2011]; V470A/I471A (site-directed mutagenesis, the mutant shows activity similar to the wild-type enzyme) [Mizrachi 2011]; V470G (site-directed mutagenesis, the mutant shows activity similar to the wild-type enzyme) [Mizrachi 2011]; V359A (site-directed mutagenesis, the mutant shows altered product formation compared to the wild-type enzyme) [Yoshimoto 2012a]; A265C naturally occuring mutation, the mutation causes side-chain steric clashes with the neighboring residues [Haider 2013]; A265V naturally occuring mutation, the mutation causes side-chain steric clashes with the neighboring residues [Haider 2013]; A391T naturally occuring mutation, the mutation disrupts the hydrophobicity of the region [Haider 2013]; A434V naturally occuring mutation, the mutation causes steric clashes with the heme rendering the enzyme almost inactive [Haider 2013]; C169R naturally occuring mutation, the mutation alters the region's hydrophobicity, conserved residue C169 makes hydrophobic interactions with the loop between E-F helices and F-helix [Haider 2013]; D322G naturally occuring mutation, the mutation prevents salt bridge formation resulting in a localized, as opposed to global, destabilization of tertiary structure [Haider 2013]; D407N naturally occuring mutation, the mutation prevents salt bridge formation resulting in a localized, as opposed to global, destabilization of tertiary structure [Haider 2013]; E320K naturally occuring mutation, the mutation of E320, which is a highly conserved residue on a negatively charged Glu-Glu-Leu-Asp (EELD) motif, alters the charge on the motif [Haider 2013]; E431K naturally occuring mutation, the mutation prevents salt bridge formation resulting in a localized, as opposed to global, destabilization of tertiary structure [Haider 2013]
Variants in Homo sapiens: F404S naturally occuring mutation, the mutation prevents stable packing interactions resulting in salt-wasting congenital adrenal hyperplasia [Haider 2013]; G178A naturally occuring mutation, the mutation causes reduced structural flexibility of the sharp fold between the E- and F-helices [Haider 2013]; G291C naturally occuring mutation, the mutation abolishes substrate binding causing salt-wasting congenital adrenal hyperplasia [Haider 2013]; G291R naturally occuring mutation, the mutation abolishes substrate binding causing salt-wasting congenital adrenal hyperplasia [Haider 2013]; G291S naturally occuring mutation, the mutation abolishes substrate binding causing salt-wasting congenital adrenal hyperplasia [Haider 2013]; G292D naturally occuring mutation, the mutation abolishes substrate binding causing salt-wasting congenital adrenal hyperplasia [Haider 2013]; G424S naturally occuring mutation, the mutation imparts rigidity to the loop between K'- and L-helix [Haider 2013]; G56R naturally occuring mutation, P57 and G56 form the hinge between the membrane interacting N-terminus and rest of the protein. The substitution of G56 with a polar and rigid Arg residue disrupts the hinge affecting the interactions of CYP21A2 with the membrane [Haider 2013]; G90V naturally occuring mutation, mutation of G90 to valine affects the ability of R91 to hydrogen bond with heme, causing salt-wasting congenital adrenal hyperplasia [Haider 2013]; H119R naturally occuring mutation, the mutation causes side-chain steric clashes with the neighboring residues [Haider 2013]; H365Y naturally occuring mutation, the mutations causes the salt-wasting disease [Haider 2013]; H62L naturally occuring mutation, the mutation may disrupt hydrogen bonding to reduce, but not eliminate, enzyme activity [Haider 2013]; I172N naturally occuring mutation, the mutation causes a loss of the hydrophobic pocket, I172 forms a hydrophobic pocket with M186 and M187 residues of F-helix [Haider 2013]; I194N naturally occuring mutation, the mutation causes side-chain steric clashes with the neighboring residues [Haider 2013]; I230T naturally occuring mutation, the mutation causes side-chain steric clashes with the neighboring residues [Haider 2013]; I77T naturally occuring mutation, the mutation disrupts the hydrophobic environment [Haider 2013]; K121Q naturally occuring mutation, the mutation impairs the interaction with the P450 oxidoreductase [Haider 2013]; L107R naturally occuring mutation, the mutation abolishes heme binding and causes salt-wasting congenital adrenal hyperplasia [Haider 2013]
Variants in Homo sapiens: L142P naturally occuring mutation, the mutation of the D-helix causes helical disruption and destabilization of secondary structures [Haider 2013]; L166P naturally occuring mutation, the mutation of the E-helix causes helical disruption and destabilization of secondary structures [Haider 2013]; L167P naturally occuring mutation, the mutation of the E-helix causes helical disruption and destabilization of secondary structures [Haider 2013]; L261P naturally occuring mutation, the mutation of the H-helix causes helical disruption and destabilization of secondary structures [Haider 2013]; L300F naturally occuring mutation, the mutation causes localized destabilization of secondary structure [Haider 2013]; L307M naturally occuring mutation, the mutation disrupts the optimal packing of side chains but does not alter the hydrophobic environment [Haider 2013]; L307V naturally occuring mutation, the mutation disrupts the optimal packing of side chains but does not alter the hydrophobic environment [Haider 2013]; L308F naturally occuring mutation, the mutation causes localized destabilization of secondary structure [Haider 2013]; L353R naturally occuring mutation, the mutation abolishes heme binding and causes salt-wasting congenital adrenal hyperplasia [Haider 2013]; L363W naturally occuring mutation, the mutation causes steric clashes with the heme rendering the enzyme almost inactive [Haider 2013]; L446P naturally occuring mutation, the mutation of the L-helix causes helical disruption and destabilization of secondary structures [Haider 2013]; N387K naturally occuring mutation, the mutation causes side-chain steric clashes with the neighboring residues [Haider 2013]; P30E naturally occuring mutation causing disruption of the interaction between the carbon of P30 in the N-terminal loop and the side chain of Y376 within the beta5-beta6 hairpin loop resuting in the salt-wasting disease [Haider 2013]; P432L naturally occuring mutation, the mutation makes the structure more flexible and prevents cysteine from being presented to heme [Haider 2013]; P453S naturally occuring mutation, the mutation disrupts the hydrophobicity of the region [Haider 2013]; P459H naturally occuring mutation, the mutation disrupts the hydrophobicity of the region [Haider 2013]; P463L naturally occuring mutation, the mutation interferes with the conformation of the beta8-beta9 loop with the subsequent closure of substrate entrance channel [Haider 2013]; Q481P naturally occuring mutation, the mutation destabilizes the structure rendering the protein inactive [Haider 2013]
Variants in Homo sapiens: R124H naturally occuring mutation, the mutation causes side-chain steric clashes with the neighboring residues [Haider 2013]; R132C naturally occuring mutation, the mutation impairs the interaction with the P450 oxidoreductase [Haider 2013]; R149C naturally occuring mutation, the mutation prevents salt bridge formation resulting in a localized, as opposed to global, destabilization of tertiary structure [Haider 2013]; R233G naturally occuring mutation, the mutation may prevent R233 from binding to the 3-keto oxygen of the proximal 17OHP in the proper orientation, it does not influence protein activity significantly, resulting in minimal phenotype [Haider 2013]; R233K naturally occuring mutation, the mutation may prevent R233 from binding to the 3-keto oxygen of the proximal 17OHP in the proper orientation, it does not influence protein activity significantly, resulting in minimal phenotype [Haider 2013]; R339H naturally occuring mutation, the mutation impairs the interaction with the P450 oxidoreductase [Haider 2013]; R341P naturally occuring mutation, the mutation impairs the interaction with the P450 oxidoreductase [Haider 2013]; R341W naturally occuring mutation, the mutation impairs the interaction with the P450 oxidoreductase [Haider 2013]; R356P naturally occuring mutation, the mutation disrupts the interaction of R356 with Q389 rendering the enzyme inactive and causing salt-wasting congenital adrenal hyperplasia [Haider 2013]; R369Q naturally occuring mutation, the mutation impairs the interaction with the P450 oxidoreductase [Haider 2013]; R408C/L naturally occuring mutation, the mutation destabilizes structural elements because of the extensive loss of hydrogen bonds [Haider 2013]; R408H naturally occuring mutation, the mutation prevents normal hydrogen bonding with E351 and R354 [Haider 2013]; R426C naturally occuring mutation, the mutation disrupts the interaction of residues R91 and R426 rendering the protein nonfunctional and causing salt-wasting congenital adrenal hyperplasia [Haider 2013]; R435C naturally occuring mutation, the mutation prevents salt bridge formation resulting in a localized, as opposed to global, destabilization of tertiary structure [Haider 2013]; R479L naturally occuring mutation, the mutation prevents salt bridge formation resulting in a localized, as opposed to global, destabilization of tertiary structure [Haider 2013]; R483P naturally occuring mutation, the mutation prevents salt bridge formation resulting in a localized, as opposed to global, destabilization of tertiary structure [Haider 2013]
Variants in Homo sapiens: R483Q naturally occuring mutation, the mutation prevents salt bridge formation resulting in a localized, as opposed to global, destabilization of tertiary structure [Haider 2013]; S301Y naturally occuring mutation, the mutation causes side-chain steric clashes with the neighboring residues [Haider 2013]; T168N naturally occuring mutation, the mutation causes side-chain steric clashes with the neighboring residues [Haider 2013]; T295X naturally occuring mutation, the mutation abolishes substrate binding and causes salt-wasting congenital adrenal hyperplasia [Haider 2013]; T450P naturally occuring mutation, the mutation reduces flexibility of beta8-sheet, which helps stabilize the very long C-terminal loop [Haider 2013]; V139E naturally occuring mutation, mutation to glutamate disrupts the interaction with residues V440 and L436 on the L-helix causing instability of the enzyme, charge repulsions between the side chain of mutated V139E and E437 of the E-helix render the protein unstable and inactive causing salt-wasting congenital adrenal hyperplasia [Haider 2013]; V249A naturally occuring mutation, the mutation causes side-chain steric clashes with the neighboring residues [Haider 2013]; V281G naturally occuring mutation, the mutation causes a loss of the hydrophobic pocket [Haider 2013]; V304M naturally occuring mutation, the mutation causes side-chain steric clashes with the neighboring residues [Haider 2013]; W302R naturally occuring mutation, the mutation prevents stable packing interactions resulting in salt-wasting congenital adrenal hyperplasia [Haider 2013]; W302S naturally occuring mutation, the mutation prevents stable packing interactions resulting in salt-wasting congenital adrenal hyperplasia [Haider 2013]; Y47C naturally occuring mutation, the mutation disables hydrogen bonding with H38, the interaction is compensated by a weak His-Cys interaction [Haider 2013]; Y47L naturally occuring mutation, the mutation disrupts hydrogen bonds and causes salt-wasting congenital adrenal hyperplasia [Haider 2013]; Y59N naturally occuring mutation, the mutation disrupts the hydrophobicity of the region resulting in loss of function [Haider 2013]; two CYP21A2 intron 2 haplotype clusters, named c5 and c8, are related to the circulating steroid hormone levels in subjects with non-functioning adrenal incidentaloma [Doleschall 2014]; V359A (mutant displays significant 16alpha-hydroxylase activity. Substrate 16,17-dehydroprogesterone is converted to the 21-hydroxylated product and slightly more epoxide than wild-type) [Yoshimoto 2014]
Variants in Homo sapiens: G292C (0.32% of wild-type efficiency with substrate progesterone) [Wang 2017]; G292S (0.0005% of wild-type efficiency with substrate progesterone) [Wang 2017]; G65E (0.082% of wild-type efficiency with substrate progesterone) [Wang 2017]; I172N (0.006% of wild-type efficiency with substrate progesterone) [Wang 2017]; L108R (0.0003% of wild-type efficiency with substrate progesterone) [Wang 2017]; P31L (2.4% of wild-type efficiency with substrate progesterone) [Wang 2017]; P31Q (0.0001% of wild-type efficiency with substrate progesterone) [Wang 2017]; R357W (0.01% of wild-type efficiency with substrate progesterone) [Wang 2017]; R409C (0.4% of wild-type efficiency with substrate progesterone) [Wang 2017]; T296N (0.05% of wild-type efficiency with substrate progesterone) [Wang 2017]; V282L (2% of wild-type efficiency with substrate progesterone) [Wang 2017]; W303R (0.0001% of wild-type efficiency with substrate progesterone) [Wang 2017]; G65E (0.08% of wild-type activity with substrate progesterone) [Pallan 2015b]; T296N (0.05% of wild-type activity with substrate progesterone) [Pallan 2015b]
Subunits in Homo sapiens: x * 50000, SDS-PAGE [Pallan 2015a]
Molecular weight in Homo sapiens: 50000 Da (x * 50000, SDS-PAGE) [Pallan 2015a]
pH optimum in Homo sapiens: 7.5 (assay at) [Zehentgruber 2010]; 7.2 (assay at) [Sushko 2012]; 7.4 (assay at) [Mizrachi 2011, Yoshimoto 2012a, Yoshimoto 2012b]
Temperature optimum in Homo sapiens: 30 °C (assay at) [Zehentgruber 2010]; 37 °C (assay at) [Sushko 2012, Mizrachi 2011, Yoshimoto 2012a, Yoshimoto 2012b]
Crystal structure in Homo sapiens: in complex with progesterone, sitting drop vapor diffusion method, using 0.1 M sodium HEPES (pH 7.5) containing 0.2 M ammonium sulfate and 25% (w/v) polyethylene glycol 3350 [Pallan 2015a]; in omplex with 17alpha-hydroxyprogesterone, to 3.3 A resolution [Wang 2017]; modeling of mutant structures connected with congenital adrenal hyperplasia [Pallan 2015b]
Cloning in Homo sapiens: gene CYP11B!, DNA and amino acid sequence determination and analysis, genotyping [Trinh 2007]; expressed in COS-1 cells [Ono 2008]; mutant enzymes are expressed in Saccharomyces cerevisiae strain W303B [Bleicken 2009]; expressed in Spodoptera frugiperda insect cell microsomes using a baculovirus expression system [Bratland 2009a]; mutant enzymes are expressed in COS-7 cells [Riepe 2008]; expressed in Sf9 insect cell microsomes [Bratland 2009b]; gene CYP21, expression in Schizosaccharomyces pombe strain CAD18, method optimization and evaluation, and quantification of the intracellular redox cofactor pool in transformed cells, overview [Zehentgruber 2010]; gene CYP21A2, DNA and amino acid sequence determination and analysis, genotyping. Recombinant expression of mutant H365Y/R356W in HEK-293T cells [Gaffney 2011]; gene CYP21A2, genotyping, expression of wild-type and mutant enzymes in HEK-293T and hepatoblastoma C3A cells, the H365Y enzyme is produced in more variable amounts than wild-type CYP21A2 [Gaffney 2011]; expression of His-tagged enzyme in Escherichia coli strain JM109, coexpression with molecular chaperones GroES and GroEL [Sushko 2012]; expression of wild-type and mutant enzymes in yeast microsomes [Yoshimoto 2012a]; recombinant expression in yeast microsomes [Yoshimoto 2012b]; expressed in Escherichia coli BL21-Gold DE(3) cells [Pallan 2015a]
Purification in Homo sapiens: HisTrap HP column chromatography (using Ni2+ ions immobilized onto a metal-chelating column) [Bratland 2009a]; recombinant His-tagged enzyme from Escherichia coli strain JM109 by nickel affinity chromatography [Sushko 2012]; recombinant wild-type and mutant enzymes from yeast microsomes [Yoshimoto 2012a]; Ni-NTA agarose column chromatography, and SP Fast-Flow Sepharose column chromatography [Pallan 2015a]
Application in Homo sapiens: medicine (dominant negative effect of mutant enzymes involved in congenital adrenal hyperplasia on wild-type alleles) [Felix-Lopez 2003]; medicine (study on the effects of enzyme-specific monoclonal antibodies on enzyme activity by comparative structural modelling. Antibodies with epitopes located distant from the enzyme active sites have no effect on activity. An antibody with epitope close to the redox binding protein binding site results in almost 50% decrease in activity) [Miguel 2005]; medicine (molecular analysis of enzyme gene from Middle European patients with congenital adrenal hyperplasia. CYP21 enzyme gene deletion and In2 and I172N mutation account for 72.7% of the affected alleles in the whole study group. With exception of I172N and P30L mutations, a good genotype-phenotype correlation is observed. Using high-resulotion genotyping, the causative mutation could be identified in 341 out of 348 patients) [Dolzan 2005]; biotechnology (the CYP21 expression model system using resting Schizosaccharomyces pombe cells can be used for biotransformations) [Zehentgruber 2010]; medicine (localization of mutations leading to congenital adrenal hyperplasia within the protein. The severity of the congenital adrenal hyperplasia clinical manifestations can be directly correlated with the degree of mutation-induced damage in terms of protein fold stability and active site changes in the structural model. The nonclassical phenotype is typically associated with mutations that have a compensatory effect, i.e. H-bonding replacing hydrophobic interactions and vice versa) [Pallan 2015b]
Organism in Homo sapiens: man [Higashi 1986]

Enzyme: EC 1.14.14.16: steroid 21-monooxygenase.
Names used in Homo sapiens: 21-hydroxylase [Trinh 2007, Concolino 2009, Ono 2008, Marques 2010, Dubey 2009, Riepe 2008, Bratland 2009b, Rottembourg 2010, Gaffney 2011, Yoshimoto 2012b]; Steroid 21-hydroxylase [Soardi 2008, Bleicken 2009, Mizrachi 2011, Zhao 2012, Haider 2013, Pallan 2015a, Doleschall 2014]; CYP21A2 [Bleicken 2009, Gaffney 2011, Mizrachi 2011, Zhao 2012, Yoshimoto 2012b, Haider 2013, Pallan 2015a, Doleschall 2014]; 21OH [Bratland 2009a, Bratland 2009b, Rottembourg 2010]; steroid cytochrome P450 21-hydroxylase [Bratland 2009a, Bratland 2009b]; P450c21 [Dubey 2009, Yoshimoto 2012a, Yoshimoto 2012b, Yoshimoto 2014]; CYP21 [Riepe 2008, Zehentgruber 2010, Sushko 2012, Parr 2012]; P450 oxidoreductase-21-hydroxylase [Riepe 2008]; cytochrome P450c21 [Mizrachi 2011, Doleschall 2014]; Progesterone 21-hydroxylase [Mizrachi 2011]; cytochrome p450 21A2 [Zhao 2012, Haider 2013, Pallan 2015a, Wang 2017]

References:
[Higashi 1986] Higashi, Y; Yoshioka, H.; Yamane, M.; Gotoh, O.; Fuji-Kuriyama, Y. complete nucleotide sequence of two steroid 21-hydroxylase genes tandemly arranged in human chromosomes: a pseudogene and a genuine gene (1986), Proc. Natl. Acad. Sci. USA, 83, 2841-2845.
[Barbaro 2004] Barbaro, M.; Lajic, S.; Baldazzi, L.; Balsamo, A.; Pirazzoli, P.; Cicognani, A.; Wedell, A.; Cacciari, E. Functional analysis of two recurrent amino acid substitutions in the CYP21 gene from Italian patients with congenital adrenal hyperplasia (2004), J. Clin. Endocrinol. Metab., 89, 2402-2407.
[Felix-Lopez 2003] Felix-Lopez, X.; Riba, L.; Ordonez-Sanchez, M.L.; Ramirez-Jimenez, S.; Ventura-Gallegos, J.L.; Zentella-Dehesa, A.; Tusie-Luna, M.T. Steroid 21-hydroxylase (P450c21) naturally occurring mutants I172N, V281L and I236N/V237E/M239K exert a dominant negative effect on enzymatic activity when co-expressed with the wild-type protein (2003), J. Pediatr. Endocrinol. Metab., 16, 1017-1024.
[Miguel 2005] Miguel, R.N.; Chen, S.; Nikfarjam, L.; Kominami, S.; Carpenter, B.; Dal Pra, C.; Betterle, C.; Zanchetta, R.; Nakamatsu, T.; Powell, M.; Hewer, R.; Blundell, T.L.; Smith, B.R.; Furmaniak, J. Analysis of the interaction between human steroid 21-hydroxylase and various monoclonal antibodies using comparative structural modelling (2005), Eur. J. Endocrinol., 153, 949-961.
[Dolzan 2005] Dolzan, V.; Solyom, J.; Fekete, G.; Kovacs, J.; Rakosnikova, V.; Votava, F.; Lebl, J.; Pribilincova, Z.; Baumgartner-Parzer, S.M.; Riedl, S.; Waldhauser, F.; Frisch, H.; Stopar-Obreza, M.; Krzisnik, C.; Battelino, T. Mutational spectrum of steroid 21-hydroxylase and the genotype-phenotype association in Middle European patients with congenital adrenal hyperplasia (2005), Eur. J. Endocrinol., 153, 99-106.
[Krone 2005] Krone, N.; Riepe, F.G.; Groetzinger, J.; Partsch, C.; Braemswig, J.; Sippell, W.G. The residue E351 is essential for the activity of human 21-hydroxylase: evidence from a naturally occurring novel point mutation compared with artificial mutants generated by single amino acid substitutions (2005), J. Mol. Med., 83, 561-568.
[Barbaro 2006] Barbaro, M.; Baldazzi, L.; Balsamo, A.; Lajic, S.; Robins, T.; Barp, L.; Pirazzoli, P.; Cacciari, E.; Cicognani, A.; Wedell, A. Functional studies of two novel and two rare mutations in the 21-hydroxylase gene (2006), J. Mol. Med., 84, 521-528.
[Trinh 2007] Trinh, L.; Nimkarn, S.; New, M.I.; Lin-Su, K. Growth and pubertal characteristics in patients with congenital adrenal hyperplasia due to 21-hydroxylase deficiency (2007), J. Pediatr. Endocrinol. Metab., 20, 883-891.
[Soardi 2008] Soardi, F.C.; Lemos-Marini, S.H.; Coeli, F.B.; Maturana, V.G.; Silva, M.D.; Bernardi, R.D.; Justo, G.Z.; de-Mello, M.P. Heterozygosis for CYP21A2 mutation considered as 21-hydroxylase deficiency in neonatal screening (2008), Arq. Bras. Endocrinol. Metabol., 52, 1388-1392.
[Concolino 2009] Concolino, P.; Mello, E.; Minucci, A.; Giardina, E.; Zuppi, C.; Toscano, V.; Capoluongo, E. A new CYP21A1P/CYP21A2 chimeric gene identified in an Italian woman suffering from classical congenital adrenal hyperplasia form (2009), BMC Med. Genet., 10, 72.
[Ono 2008] Ono, M.; Kashimada, K.; Miyai, K.; Onishi, T.; Takagi, M.; Honma, S.; Mizutani, S. In vitro enzyme assay of CYP21A2 mutation (R483Q) by a novel method using liquid chromatography-electrospray ionization tandem mass spectrometry (LC-ESI-MS/MS) (2008), Clin. Pediatr. Endocrinol., 17, 49-56.
[Marques 2010] Marques, C.J.; Pignatelli, D.; Carvalho, B.; Barcelo, J.; Almeida, A.C.; Fernandes, S.; Witchel, S.F.; Sousa, M.; Oliveira, M.J.; Freitas, P.; Fontoura, M.; Carvalho, D.; Barros, A.; Carvalho, F. Mutational characterization of steroid 21-hydroxylase gene in Portuguese patients with congenital adrenal hyperplasia (2010), Exp. Clin. Endocrinol. Diabetes, 118, 505-512.
[Bleicken 2009] Bleicken, C.; Loidi, L.; Dhir, V.; Parajes, S.; Quinteiro, C.; Dominguez, F.; Groetzinger, J.; Sippell, W.G.; Riepe, F.G.; Arlt, W.; Krone, N. Functional characterization of three CYP21A2 sequence variants (p.A265V, p.W302S, p.D322G) employing a yeast co-expression system (2009), Hum. Mutat., 30, E443-E450.
[Bratland 2009a] Bratland, E.; Bredholt, G.; Mellgren, G.; Knappskog, P.M.; Mozes, E.; Husebye, E.S. The purification and application of biologically active recombinant steroid cytochrome P450 21-hydroxylase: the major autoantigen in autoimmune Addisons disease (2009), J. Autoimmun., 33, 58-67.
[Dubey 2009] Dubey, S.; Idicula-Thomas, S.; Anwaruddin, M.; Saravanan, C.; Varma, R.R.; Maitra, A. A novel 9-bp insertion detected in steroid 21-hydroxylase gene (CYP21A2): prediction of its structural and functional implications by computational methods (2009), J. Biomed. Sci., 16, 3-3.
[Riepe 2008] Riepe, F.G.; Hiort, O.; Groetzinger, J.; Sippell, W.G.; Krone, N.; Holterhus, P.M. Functional and structural consequences of a novel point mutation in the CYP21A2 gene causing congenital adrenal hyperplasia: potential relevance of helix C for P450 oxidoreductase-21-hydroxylase interaction (2008), J. Clin. Endocrinol. Metab., 93, 2891-2895.
[Bratland 2009b] Bratland, E.; Skinningsrud, B.; Undlien, D.E.; Mozes, E.; Husebye, E.S. T cell responses to steroid cytochrome P450 21-hydroxylase in patients with autoimmune primary adrenal insufficiency (2009), J. Clin. Endocrinol. Metab., 94, 5117-5124.
[Rottembourg 2010] Rottembourg, D.; Deal, C.; Lambert, M.; Mallone, R.; Carel, J.C.; Lacroix, A.; Caillat-Zucman, S.; le Deist, F. 21-Hydroxylase epitopes are targeted by CD8 T cells in autoimmune Addisons disease (2010), J. Autoimmun., 35, 309-315.
[Zehentgruber 2010] Zehentgruber, D.; Dragan, C.A.; Bureik, M.; Luetz, S. Challenges of steroid biotransformation with human cytochrome P450 monooxygenase CYP21 using resting cells of recombinant Schizosaccharomyces pombe (2010), J. Biotechnol., 146, 179-185.
[Gaffney 2011] Gaffney, D.; Howie, A.; Bakkush, A.; Hoffmann, T.; Mason, J.; Wallace, A.; Donaldson, M. Functional characterisation of the H365Y mutation of the 21-hydroxylase gene in congenital adrenal hyperplasia (2011), J. Steroid Biochem. Mol. Biol., 123, 109-114.
[Sushko 2012] Sushko, T.A.; Gilep, A.A.; Usanov, S.A. Mechanism of intermolecular interactions of microsomal cytochrome P450s CYP17 and CYP21 involved in steroid hormone biosynthesis (2012), Biochemistry (Moscow), 77, 585-592.
[Mizrachi 2011] Mizrachi, D.; Wang, Z.; Sharma, K.K.; Gupta, M.K.; Xu, K.; Dwyer, C.R.; Auchus, R.J. Why human cytochrome P450c21 is a progesterone 21-hydroxylase (2011), Biochemistry, 50, 3968-3974.
[Yoshimoto 2012a] Yoshimoto, F.K.; Zhou, Y.; Peng, H.M.; Stidd, D.; Yoshimoto, J.A.; Sharma, K.K.; Matthew, S.; Auchus, R.J. Minor activities and transition state properties of the human steroid hydroxylases cytochromes P450c17 and P450c21, from reactions observed with deuterium-labeled substrates (2012), Biochemistry, 51, 7064-7077.
[Zhao 2012] Zhao, B.; Lei, L.; Kagawa, N.; Sundaramoorthy, M.; Banerjee, S.; Nagy, L.D.; Guengerich, F.P.; Waterman, M.R. Three-dimensional structure of steroid 21-hydroxylase (cytochrome P450 21A2) with two substrates reveals locations of disease-associated variants (2012), J. Biol. Chem., 287, 10613-10622.
[Yoshimoto 2012b] Yoshimoto, F.K.; Desilets, M.C.; Auchus, R.J. Synthesis of halogenated pregnanes, mechanistic probes of steroid hydroxylases CYP17A1 and CYP21A2 (2012), J. Steroid Biochem. Mol. Biol., 128, 38-50.
[Haider 2013] Haider, S.; Islam, B.; DAtri, V.; Sgobba, M.; Poojari, C.; Sun, L.; Yuen, T.; Zaidi, M.; New, M.I. Structure-phenotype correlations of human CYP21A2 mutations in congenital adrenal hyperplasia (2013), Proc. Natl. Acad. Sci. USA, 110, 2605-2610.
[Parr 2012] Parr, M.K.; Zoellner, A.; Fusshoeller, G.; Opfermann, G.; Schloerer, N.; Zorio, M.; Bureik, M.; Schaenzer, W. Unexpected contribution of cytochrome P450 enzymes CYP11B2 and CYP21, as well as CYP3A4 in xenobiotic androgen elimination - insights from metandienone metabolism (2012), Toxicol. Lett., 213, 381-391.
[Pallan 2015a] Pallan, P.S.; Wang, C.; Lei, L.; Yoshimoto, F.K.; Auchus, R.J.; Waterman, M.R.; Guengerich, F.P.; Egli, M. Human cytochrome P450 21A2, the major steroid 21-hydroxylase: structure of the enzyme-progesterone substrate complex and rate-limiting C-H bond cleavage (2015), J. Biol. Chem., 290, 13128-13143.
[Doleschall 2014] Doleschall, M.; Szabo, J.A.; Pazmandi, J.; Szilagyi, A.; Koncz, K.; Farkas, H.; Toth, M.; Igaz, P.; Glaz, E.; Prohaszka, Z.; Korbonits, M.; Racz, K.; Fuest, G.; Patocs, A. Common genetic variants of the human steroid 21-hydroxylase gene (CYP21A2) are related to differences in circulating hormone levels (2014), PLoS ONE, 9, e107244.
[Yoshimoto 2014] Yoshimoto, F.K.; Peng, H.M.; Zhang, H.; Anderson, S.M.; Auchus, R.J. Epoxidation activities of human cytochromes P450c17 and P450c21 (2014), Biochemistry, 53, 7531-7540 .
[Wang 2017] Wang, C.; Pallan, P.S.; Zhang, W.; Lei, L.; Yoshimoto, F.K.; Waterman, M.R.; Egli, M.; Guengerich, F.P. Functional analysis of human cytochrome P450 21A2 variants involved in congenital adrenal hyperplasia (2017), J. Biol. Chem., 292, 10767-10778 .
[Pallan 2015b] Pallan, P.S.; Lei, L.; Wang, C.; Waterman, M.R.; Guengerich, F.P.; Egli, M. Research Resource Correlating human cytochrome P450 21A2 crystal structure and phenotypes of mutations in congenital adrenal hyperplasia (2015), Mol. Endocrinol., 29, 1375-1384 .